EC 2.4.1.18: 1,4-alpha-glucan branching enzyme (BRENDA) (part 1 of 9)
Reaction: Transfers a segment of a (1->4)-alpha-D-glucan chain to a primary hydroxy group in a similar glucan chain
Synonyms: (1-4)-alpha-D-glucan:(1-4)-alpha-D-glucan 6-alpha-D-[(1-4)-alpha-D-glucano]-transferase, 1,4-alpha-glucan branching enzyme, 1,4-alpha-glucan branching enzyme 1, alpha-1,4->alpha-1,6-glycosyltransferase, alpha-1,4-glucan branching enzyme, alpha-1,4-glucan:alpha-1,4-glucan 6-glycosyltransferase, alpha-1,4-glucan:alpha-1,4-glucan-6-glycosyltransferase, alpha-glucan branching enzyme, alpha-glucan-branching glycosyltransferase, amylo-(1,4-1,6)-transglycosylase, amylose isomerase, BBE, BE, BE-01, BE-02, BE-II, BE1, BE2, BE3, BEI, BEII, BEIIa, BEIIb, BGE, branching enzyme, branching factor, enzymatic, branching glycosyltransferase, ChlBE, Dg GBE, Dr GBE, enzyme Q, full-length starch branching enzyme II, GBE, GBE1, GBE1 enzyme, GH13 GBE, GlgB, glucan transferase, glucosan transglycosylase, glycogen branching enzyme, glycogen branching enzyme GBE1, glycosyltransferase, alpha-glucan-branching, HosBE, IbSBEI, mSBEIIa, ORF Rv1326c, PvSBE1, PvSBE2, Q-enzyme, QE, rBEI, rice branching enzyme I, RMEBE, RoBE, SBE, SBE A, SBE B, SBE I, SBE IIa, SBE Iib, SBE-I, SBE1, SBEI, SBEII, SBEIIA, SBEIIB, ScoBE, SmGBE, starch branching enzyme, starch branching enzyme I, starch branching enzyme II, starch branching enzyme IIa, starch branching enzyme IIb, starch branching enzyme SBE I, starch branching enzyme SBE IIb, starch branching enzyme-I, starch-branching enzyme, starch-branching enzyme Ia, starch-branching enzyme IIa, starch-branching enzyme IIb, starch-branching enzymes IIa, starch-branching enzymes IIb, starch-branching-enzyme, TK1436, VsbeII
BRENDA pathways: glycogen biosynthesis; glycogen metabolism
KEGG pathways: Biosynthesis of secondary metabolites; Starch and sucrose metabolism
MetaCyc pathways: glycogen biosynthesis I (from ADP-D-Glucose); glycogen biosynthesis II (from UDP-D-Glucose); glycogen biosynthesis III (from alpha-maltose 1-phosphate); starch biosynthesis; trehalose biosynthesis V

Protein:
- Ricinus communis, Sorghum bicolor, Solanum tuberosum, Saccharomyces cerevisiae, Zea mays, Oryza sativa, Neurospora crassa, Oryctolagus cuniculus, Escherichia coli, Escherichia coli B / ATCC 11303, Aquifex aeolicus, Pisum sativum, Triticum aestivum, Phaseolus vulgaris, Ipomoea batatas, Dickeya chrysanthemi, Aegilops tauschii, Homo sapiens, Mus musculus, Bacillus cereus, Arabidopsis thaliana, Bacillus subtilis, Bacillus subtilis 168, Geobacillus stearothermophilus, Bacillus subtilis subsp. subtilis str. 168, Geobacillus stearothermophilus TRBE14, Vigna radiata, Synechocystis sp. PCC 6803, Rhodothermus marinus, Sorghum sp., Vibrio vulnificus, Vibrio vulnificus MO6-24/O, Parageobacillus thermoglucosidasius, Parageobacillus thermoglucosidasius STB02, Rhodothermus marinus STB05, Drosophila melanogaster, Streptomyces coelicolor, Streptomyces coelicolor ATCC BAA-471 [Goldner 1989, Boyer 1985, Blennow 1991, Swinton 1989, Takeda 1993, Nakamura 1992, Praznik 1992, Baba 1982, Boyer 1978, Borovsky 1975a, Smyth 1988, Matsumoto 1983, Zimmermann 1983, Holmes 1982, Caudwell 1980, Boyer 1977, Borovsky 1975b, Drummond 1972, Gibson 1971, Illingworth Brown 1966, Mizuno 2001, Takata 2003, Abad 2002, Libessart 1998, Jobling 1999]
- further papers [Tomlinson 1997, Vikso-Nielsen 1998, Morell 1997, Rydberg 2001, Kuriki 1997, Hilden 2000, Hamada 2001, Seo 2002, Nakayama 1994, Mikkelsen 2001, Binderup 2002, Devillers 2003, Lim 2003, Mizuno 1992, Schwall 2000, Jiang 2003, Yamanouchi 1992, Denyer 1993, Gao 1997, Baga 2000, Rahman 2001, Larsson 1996, Kim 2005, Baga 1999, Zhao 2004]
- further papers [Takata 2005, Hamada 2007, Dumez 2006, Lee 2008a, Takata 2010, Akasaka 2009, Le 2009, Choi 2009a, Ko 2008, Lee 2008b, Yoon 2008, Sawada 2009, Mutisya 2009, Liu 2012, Mukerjea 2010, Nakamura 2010, Nakamura 2012, Sawada 2014, Jensen 2013, Brummell 2015, Mukerjea 2013, Jo 2015, Brust 2014, Xin 2019, Li 2019]
- further papers [Huynh 2019, Wang 2019, Rashid 2016]
- 2 isoforms: starch branching enzyme I, starch branching enzyme IIb; Zea mays [Gao 1996]
- 3 enzyme form: 80000 Da, 97000 Da, 103000 Da; Solanum tuberosum [Khoshnoodi 1996]
- A3(2); Streptomyces coelicolor, Streptomyces coelicolor A3(2) [Bruton 1995]
- L. Toramame; Phaseolus vulgaris [Nozaki 2001]
- Norwegian Forest Cat; Felis catus [Fyfe 1997]
- cultivar BY535 with a high starch content and culitvar JM20 with a low starch content; Triticum aestivum [Dai 2010]
- gene TcGBE; Thermomonospora curvata, Thermomonospora curvata DSM 43183 [Fan 2016]
- isozymes PopBE1 and PopBE2; Porphyridium purpureum [Sawada 2014]
- two isoforms; Arabidopsis thaliana [Fisher 1996]
- virulent strain H37Rv and avirulent strain H37Rva; Mycobacterium tuberculosis [Dkhar 2015]
- A0A059Q746 (gene RmGBE); Rhizomucor miehei, Rhizomucor miehei CAU432 [Wu 2014]
- A0A068F9H3; Parageobacillus thermoglucosidasius, Parageobacillus thermoglucosidasius STB02 [Ban 2020a, Li 2016, Ban 2020b, Ban 2017, Ban 2018, Liu 2017a, Liu 2017b]
- A0A0F6QDD4 (accessions Y59 and Y63); Triticum monococcum [Wang 2015]
- A0A0S3TVE8; Paenibacillus sp. SSG-1 [Xu 2016]
- A4UU34, A4UU35, A4UU36 (A4UU34: gene nbrc_glgB1, isozyme BE1; A4UU35: gene nbrc_glgB2, isozyme BE2; A4UU36: nbrc_glgB3, isozyme BE3); Cyanobacterium sp., Cyanobacterium sp. NBRC 102756 [Suzuki 2015]
- B9MPC3; Caldicellulosiruptor bescii, Caldicellulosiruptor bescii ATCC BAA-1888 [Park 2019]
- BE-II (A9ZPD1); Parachlorella kessleri [Sawada 2009]
- BE-II (A9ZPD1) (isozyme BE-II); Parachlorella kessleri [Sawada 2014]
- GBE1 (Q6EAS5); Equus caballus [Ward 2004]
- glgB (O66936); Aquifex aeolicus [Choi 2009a]
- glgB (P07762); Escherichia coli [Sawada 2014, Feng 2015, Wang 2018]
- glgB (P07762) (gene glgB); Escherichia coli [Boyer 2016]
- glgB (P16954) (isozyme BEIIb); Synechococcus elongatus, Synechococcus elongatus PCC 7942 [Sawada 2014]
- glgB (P30538); Geobacillus stearothermophilus [Choi 2009b]
- glgB (P39118); Bacillus subtilis, Bacillus subtilis 168 [Wang 2018]
- glgB (P9WN45); Mycobacterium tuberculosis, Mycobacterium tuberculosis H37Rv, Mycobacterium tuberculosis ATCC 25618 [Pal 2010, Rashid 2016]
- glgB (P9WN45) (the primary amino acid sequence has four cysteine residues at position: 95, 193, 617 and 658, therefore there is a possibility of forming intramoleculare disulfide bonds. The two closely migrating bands of purified protein on a non-reducing SDS-PAGE might be due to the presence of two populations of different confomations of the same protein: the oxidized and the reduced.; H37Rv); Mycobacterium tuberculosis, Mycobacterium tuberculosis H37Rv [Garg 2007]
- glgB (Q1IZQ3); Deinococcus geothermalis [Van Der Vlist 2008]
- glgB (Q1IZQ3) (strain DSM 11300); Deinococcus geothermalis [Palomo 2009]
- glgB (Q2J6Q9); Frankia casuarinae, Frankia casuarinae DSM 45818 [Wang 2018]
- glgB (Q2T6R3); Burkholderia thailandensis, Burkholderia thailandensis ATCC 700388 [Wang 2018]
- glgB (Q3BJY5) (the protein consists of 613 amino acids. The branching enzyme of Anaerobranca gottschalkii lacks the N-terminal extension of approximately 100 amino acids found in the branching enzymes of Escherichia coli and its close phylogenetic relatives. The absence of a signal sequence indicates that the branching enzyme is an intracellular enzyme.); Anaerobranca gottschalkii [Thiemann 2006]
- glgB (Q8DT52); Streptococcus mutans [Kim 2008]
- glgB (Q93HU3) (glgB (Q93HU3): gene glgB); Rhodothermus marinus [Roussel 2012]
- glgB (Q9RQI5); Bergeriella denitrificans [Büttcher 1999]
- glgB (Q9RTB7); Deinococcus radiodurans, Deinococcus radiodurans R1 / ATCC 13939 / DSM 20539 [Palomo 2009]
- glgB1 (Q82JF0); Streptomyces avermitilis, Streptomyces avermitilis ATCC 31267 [Wang 2018]
- IbSBEI-2A (Q18PQ3) (sweet potato IbSBEI gene. Full-length cDNA is 2870 bp long, this cDNA is closest to that of potato gene (StSBEI), they are 80.1% identical.; sweet potato, Kokei 14); Ipomoea batatas [Hamada 2006]
- PH1386 (O50094); Pyrococcus horikoshii OT3, Pyrococcus horikoshii, Pyrococcus horikoshii OT-3 [Na 2017, Park 2019]
- pvsbe1 (Q9XIS4), pvsbe2 (Q9XIS5); Phaseolus vulgaris [Ito 2004]
- Q4F8A2, Q962G8 (Q4F8A2: deltamethrin resistance); Culex pipiens pallens [Xu 2008]
- S5UGW5; Geobacillus mahadia, Geobacillus mahadia Geo-05 [Mohtar 2016]
- SBE IIb (Q24M29) (cultivar Chinese Spring); Triticum aestivum [Regina 2005]
- Sbe1 (O04074); Triticum aestivum [Regina 2004]

References:
[Goldner 1989] Goldner, W.; Beevers, H. Starch synthase and starch branching enzyme from germinating castor bean endosperm (1989), Phytochemistry, 28, 1809-1812.
[Boyer 1985] Boyer, C.D. Soluble starch synthases and starch branching enzymes from developing seeds of sorghum (1985), Phytochemistry, 24, 15-18.
[Blennow 1991] Blennow, A.; Johansson, G. Isolation of a Q-enzyme with Mr 103000 from potato tubers (1991), Phytochemistry, 30, 437-444.
[Swinton 1989] Swinton, S.J.; Woods, L.F.J. Extraction and purification of a microbial branching enzyme (1989), Food Biotechnol., 3, 197-202.
[Takeda 1993] Takeda, Y.; Guan, H.P.; Preiss, J. Branching of amylose by the branching isoenzymes of maize endosperm (1993), Carbohydr. Res., 240, 253-263.
[Nakamura 1992] Nakamura, Y.; Takeichi, T.; Kawaguchi, K.; Yamanouchi, H. Purification of two forms of starch branching enzyme (Q-enzyme) from developing rice endosperm (1992), Physiol. Plant., 84, 329-335.
[Praznik 1992] Praznik, W.; Rammesmayer, G.; Spies, T. Characterization of the 1,4-alpha-D-glucan-branching 6-glycosyltransferase by in vitro synthesis of branched starch polysaccharides (1992), Carbohydr. Res., 227, 171-182.
[Baba 1982] Baba, T.; Arai, Y.; Ono, T.; Munakata, A.; Yamaguchi, H.; Itoh, T. Role of the recessive amylose-extender allele in starch biosynthesis of maize. Part II. Branching enzyme from amylomaize endosperms (1982), Carbohydr. Res., 107, 215-230.
[Boyer 1978] Boyer, C.D.; Preiss, J. Multiple forms of 1,4-alpha-D-glucan, 1,4-alpha-D-glucan-6-glycosyl transferase from developing Zea mays L. kernels (1978), Carbohydr. Res., 61, 321-334.
[Borovsky 1975a] Borovsky, D.; Smith, E.E.; Whelan, W.J. The mechanism of branching enzyme action and its influence on the structure of amylopectin (1975), Biochem. Soc. Trans., 3, 48-49.
[Smyth 1988] Smyth, D.A. Some properties of starch branching enzyme from indica rice endosperm (Oryzae sativa L.) (1988), Plant Sci., 57, 1-8.
[Matsumoto 1983] Matsumoto, A.; Kamata, T.; Matsuda, K. Biosynthesis of glycogen in Neurospora crassa. Purification and properties of the branching enzyme (1983), J. Biochem., 94, 451-458.
[Zimmermann 1983] Zimmermann, C.P.; Gold, A.M. Isolation and characterization of glycogen branching enzyme from rabbit liver (1983), Biochemistry, 22, 3387-3392.
[Holmes 1982] Holmes, E.; Boyer, C.; Preiss, J. Immunological characterization of Escherichia coli B glycogen synthase and branching enzyme and comparison with enzymes from other bacteria (1982), J. Bacteriol., 151, 1444-1453.
[Caudwell 1980] Caudwell, F.B.; Cohen, P. Purification and subunit structure of glycogen-branching enzyme from rabbit skeletal muscle (1980), Eur. J. Biochem., 109, 391-394.
[Boyer 1977] Boyer, C.; Preiss, J. Biosynthesis of bacterial glycogen. Purification and properties of the Escherichia coli b alpha-1,4-glucan: alpha-1,4-glucan 6-glycosyltansferase (1977), Biochemistry, 16, 3693-3699.
[Borovsky 1975b] Borovsky, D.; Smith, E.E.; Whelan, W.J. Purification and properties of potato 1,4-alpha-D-glucan:1,4-alpha-D-glucan 6-alpha-(1,4-alpha-glucano)-transferase. Evidence against a dual catalytic function in amylose-branching enzyme (1975), Eur. J. Biochem., 59, 615-625.
[Drummond 1972] Drummond, G.S.; Smith, E.E.; Whelan, W.J. Purification and properties of potato alpha-1,4-glucan. alpha-1,4-Glucan 6-glycosyltransferase (Q-enzyme) (1972), Eur. J. Biochem., 26, 168-176.
[Gibson 1971] Gibson, W.B.; Illingworth Brown, B.; Brown, D.H. Studies of glycogen branching enzyme. Preparation and properties of alpha-1,4-glucan- alpha-1,4-glucan 6-glycosyltransferase and its action on the characteristic polysaccharide of the liver of children with Type IV glycogen storage disease (1971), Biochemistry, 10, 4253-4262.
[Illingworth Brown 1966] Illingworth Brown, B.; Brown, D.H. alpha-1,4-Glucan:alpha-1,4-glucan 6-glycosyltransferase from mammalian muscle (1966), Methods Enzymol., 8, 395-403.
[Mizuno 2001] Mizuno, K.; Kobayashi, E.; Tachibana, M.; Kawasaki, T.; Fujimura, T.; Funane, K.; Kobayashi, M.; Baba, T. Characterization of an isoform of rice starch branching enzyme, RBE4, in developing seeds (2001), Plant Cell Physiol., 42, 349-357.
[Takata 2003] Takata, H.; Ohdan, K.; Takaha, T.; Kuriki, T.; Okada, S. Properties of branching enzyme from hyperthermophilic bacterium, Aquifex aeolicus, and its potential for production of highly-branched cyclic dextrin (2003), J. Appl. Glycosci., 50, 15-20.
[Abad 2002] Abad, M.C.; Binderup, K.; Rios-Steiner, J.; Arni, R.K.; Preiss, J.; Geiger, J.H. The X-ray crystallographic structure of Escherichia coli branching enzyme (2002), J. Biol. Chem., 277, 42164-42170.
[Bruton 1995] Bruton, C.J.; Plaskitt, K.A.; Chater, K.F. Tissue-specific glycogen branching isoenzymes in a multicellular prokaryote, Streptomyces coelicolor A3(2) (1995), Mol. Microbiol., 18, 89-99.
[Nozaki 2001] Nozaki, K.; Hamada, S.; Nakamori, T.; Ito, H.; Sagisaka, S.; Yoshida, H.; Takeda, Y.; Honma, M.; Matsui, H. Major isoforms of starch branching enzymes in premature seeds of kidney bean (Phaseolus vulgaris L.) (2001), Biosci. Biotechnol. Biochem., 65, 1141-1148.
[Libessart 1998] Libessart, N.; Preiss, J. Arginine residue 384 at the catalytic center is important for branching enzyme II from maize endosperm (1998), Arch. Biochem. Biophys., 360, 135-141.
[Jobling 1999] Jobling, S.A.; Schwall, G.P.; Westcott, R.J.; Sidebottom, C.M.; Debet, M.; Gidley, M.J.; Jeffcoat, R.; Safford, R. A minor form of starch branching enzyme in potato (Solanum tuberosum L.) tubers has a major effect on starch structure: cloning and characterisation of multiple forms of SBE A (1999), Plant J., 18, 163-171.
[Tomlinson 1997] Tomlinson, K.L.; Lloyd, J.R.; Smith, A.M. Importance of isoforms of starch-branching enzyme in determining the structure of starch in pea leaves (1997), Plant J., 11, 31-43.
[Vikso-Nielsen 1998] Vikso-Nielsen, A.; Blennow, A.; Nielsen, T.H.; Moller, B.L. Phosphorylated alpha(1->4)glucans as substrate for potato starch-branching enzyme I (1998), Plant Physiol., 117, 869-875.
[Morell 1997] Morell, M.K.; Blennow, A.; Kosar-Hashemi, B.; Samuel, M.S. Differential expression and properties of starch-branching enzyme isoforms in developing wheat endosperm (1997), Plant Physiol., 113, 201-208.
[Rydberg 2001] Rydberg, U.; Andersson, L.; Andersson, R.; Aman, P.; Larsson, H. Comparison of starch branching enzyme I and II from potato (2001), Eur. J. Biochem., 268, 6140-6145.
[Kuriki 1997] Kuriki, T.; Stewart, D.C.; Preiss, J. Construction of chimeric enzymes out of maize endosperm branching enzymes I and II: activity and properties (1997), J. Biol. Chem., 272, 28999-29004.
[Hilden 2000] Hilden, I.; Leggio, L.L.; Larsen, S.; Poulsen, P. Characterization and crystallization of an active N-terminally truncated form of the Escherichia coli glycogen branching enzyme (2000), Eur. J. Biochem., 267, 2150-2155.
[Hamada 2001] Hamada, S.; Nozaki, K.; Ito, H.; Yoshimoto, Y.; Yoshida, H.; Hiraga, S.; Onodera, S.; Honma, M.; Takeda, Y.; Matsui, H. Two starch-branching-enzyme isoforms occur in different fractions of developing seeds of kidney bean (2001), Biochem. J., 359, 23-34.
[Büttcher 1999] Büttcher, V.; Quanz, M.; Willmitzer, L. Molecular cloning, functional expression and purification of a glucan branching enzyme from Neisseria denitrificans(1) (1999), Biochim. Biophys. Acta, 1432, 406-412.
[Seo 2002] Seo, B.S.; Kim, S.; Scott, M.P.; Singletary, G.W.; Wong, K.S.; James, M.G.; Myers, A.M. Functional interactions between heterologously expressed starch-branching enzymes of maize and the glycogen synthases of Brewer's yeast (2002), Plant Physiol., 128, 1189-1199.
[Khoshnoodi 1996] Khoshnoodi, J.; Blennow, A.; Ek, B.; Rask, L.; Larsson, H. The multiple forms of starch-branching enzyme I in Solanum tuberosum (1996), Eur. J. Biochem., 242, 148-155.
[Nakayama 1994] Nakayama, S.; Nakamura, Y. Purification and some properties of starch branching enzyme (Q-enzyme) from tuberous root of sweet potato (1994), Physiol. Plant., 91, 763-769.
[Mikkelsen 2001] Mikkelsen, R.; Binderup, K.; Preiss, J. Tyrosine residue 300 is important for activity and stability of branching enzyme from Escherichia coli (2001), Arch. Biochem. Biophys., 385, 372-377.
[Fyfe 1997] Fyfe, J.C.; Kurzhals, R.L.; Henthorn, P.S.; Patterson, D.F. Feline glycogenosis type IV is caused by a complex rearrangement deleting 6 kb of the branching enzyme gene and an exon (1997), Am. J. Hum. Genet., 61, A251.
[Binderup 2002] Binderup, K.; Mikkelsen, J.; Preiss, J. Truncation of the amino terminus of branching enzyme changes its transfer pattern (2002), Arch. Biochem. Biophys., 397, 279-285.
[Devillers 2003] Devillers, C.H.; Piper, M.E.; Ballicora, M.A.; Preiss, J. Characterization of the branching patterns of glycogen branching enzyme truncated on the N-terminus (2003), Arch. Biochem. Biophys., 418, 34-38.
[Lim 2003] Lim, W.J.; Park, S.R.; Kim, M.K.; An, C.L.; Yun, H.J.; Hong, S.Y.; Kim, E.J.; Shin, E.C.; Lee, S.W.; Lim, Y.P.; Yun, H.D. Cloning and characterization of the glycogen branching enzyme gene existing in tandem with the glycogen debranching enzyme from Pectobacterium chrysanthemi PY35 (2003), Biochem. Biophys. Res. Commun., 300, 93-101.
[Regina 2004] Regina, A.; Kosar-Hashemi, B.; Li, Z.; Rampling, L.; Cmiel, M.; Gianibelli, M.C.; Konik-Rose, C.; Larroque, O.; Rahman, S.; Morell, M.K. Multiple isoforms of starch branching enzyme-I in wheat: Lack of the major SBE-I isoform does not alter starch phenotype (2004), Funct. Plant Biol., 31, 591-601.
[Mizuno 1992] Mizuno, K.; Kamura, K.; Arai, Y.; Kawasaki, T.; Shimada, H.; Baba, T. Starch branching enzymes from immature rice seeds (1992), J. Biochem., 112, 643-651.
[Ward 2004] Ward, T.L.; Valberg, S.J.; Adelson, D.L.; Abbey, C.A.; Binns, M.M.; Mickelson, J.R. Glycogen branching enzyme (GBE1) mutation causing equine glycogen storage disease IV (2004), Mamm. Genome, 15, 570-577.
[Schwall 2000] Schwall, G.P.; Safford, R.; Westcott, R.J.; et al. Production of very-high-amylose potato starch by inhibition of SBE A and SBE B (2000), Nat. Biotechnol., 18, 551-554.
[Jiang 2003] Jiang, H.; Dian, W.; Wu, P. Effect of high temperature on fine structure of amylopectin in rice endosperm by reducing the activity of the starch branching enzyme (2003), Phytochemistry, 63, 53-59.
[Yamanouchi 1992] Yamanouchi, H.; Nakamura, Y. Organ specificity of isoforms of starch branching enzyme (Q-enzyme) in rice (1992), Plant Cell Physiol., 33, 985 -991.
[Denyer 1993] Denyer, K.; Sidebottom, C.; Hylton, C.M.; Smith, A.M. Soluble isoforms of starch synthase and starch-branching enzyme also occur within starch granules in developing pea embryos (1993), Plant J., 4, 191-198.
[Gao 1996] Gao, M.; Fisher, D.K.; Kim, K.N.; Shannon, J.C.; Guiltinan, M.J. Evolutionary conservation and expression patterns of maize starch branching enzyme I and IIb genes suggests isoform specialization (1996), Plant Mol. Biol., 30, 11223-11232.
[Fisher 1996] Fisher, D.K.; Gao, M.; Kim, K.N.; Boyer, C.D.; Guiltinan, M.J. Two closely related cDNAs encoding starch branching enzyme from Arabidopsis thaliana (1996), Plant Mol. Biol., 30, 97-108.
[Gao 1997] Gao, M.; Fisher, D.K.; Kim, K.N.; Shannon, J.C.; Guiltinan, M.J. Independent genetic control of maize starch-branching enzymes IIa and IIb. Isolation and characterization of a 2a cDNA (1997), Plant Physiol., 114, 69-78.
[Baga 2000] Baga, M.; Nair, R.B.; Repellin, A.; Scoles, G.J.; Chibbar, R. Isolation of a cDNA encoding a granule-bound 152-kilodalton starch-branching enzyme in wheat (2000), Plant Physiol., 124, 253-263.
[Rahman 2001] Rahman, S.; Regina, A.; Li, Z.; Mukai, Y.; Yamamoto, M.; Hashemi, B.K.; Abrahams, S.; Morell, M.K. Comparison of starch branching enzyme genes reveals evolutionary relationships among isoforms. Characterisation of a gene for starch branching enzyme IIa from the wheat D genome donor Aegilops tauschii (2001), Plant Physiol., 125, 1314 -1324.
[Larsson 1996] Larsson, C.T.; Hofvander, P.; Khoshnoodi, J.; Ek, B.; Rask, L.; Larsson, H. Three isoforms of starch synthase and two isoforms of branching enzyme are present in potato tuber starch (1996), Plant Sci., 117, 9-16.
[Ito 2004] Ito, H.; Hamada, S.; Isono, N.; Yoshizaki, T.; Ueno, H.; Yoshimoto, Y.; Takeda, Y.; Matsui, H. Functional characteristics of C-terminal regions of starch-branching enzymes from developing seeds of kidney bean (Phaseolus vulgaris L.) (2004), Plant Sci., 166, 1149-1158.
[Kim 2005] Kim, W.S.; Kim, J.; Krishnan, H.B.; Nahm, B.H. Expression of Escherichia coli branching enzyme in caryopses of transgenic rice results in amylopectin with an increased degree of branching (2005), Planta, 220, 689-695.
[Regina 2005] Regina, A.; Kosar-Hashemi, B.; Li, Z.; Pedler, A.; Mukai, Y.; Yamamoto, M.; Gale, K.; Sharp, P.J.; Morell, M.K.; Rahman, S. Starch branching enzyme IIb in wheat is expressed at low levels in the endosperm compared to other cereals and encoded at a non-syntenic locus (2005), Planta, 222, 899-909.
[Baga 1999] Baga, M.; Repellin, A.; Demke, T.; et al. Wheat starch modification through biotechnology. (1999), Starch, 51, 111-116.
[Zhao 2004] Zhao, J.; Chen, H.; Davidson, T.; Kluz, T.; Zhang, Q.; Costa, M. Nickel-induced 1,4-alpha-glucan branching enzyme 1 up-regulation via the hypoxic signaling pathway (2004), Toxicol. Appl. Pharmacol., 196, 404-409.
[Thiemann 2006] Thiemann, V.; Saake, B.; Vollstedt, A.; Schaefer, T.; Puls, J.; Bertoldo, C.; Freudl, R.; Antranikian, G. Heterologous expression and characterization of a novel branching enzyme from the thermoalkaliphilic anaerobic bacterium Anaerobranca gottschalkii (2006), Appl. Microbiol. Biotechnol., 72, 60-71.
[Hamada 2006] Hamada, T.; Kim, S.H.; Shimada, T. Starch-branching enzyme I gene (IbSBEI) from sweet potato (Ipomoea batatas); molecular cloning and expression analysis (2006), Biotechnol. Lett., 28, 1255-1261.
[Takata 2005] Takata, H.; Kato, T.; Takagi, M.; Imanaka, T. Cyclization reaction catalyzed by Bacillus cereus branching enzyme, and the structure of cyclic glucan produced by the enzyme from amylose (2005), J. Appl. Glycosci., 52, 359-365.
[Hamada 2007] Hamada, S.; Ito, H.; Ueno, H.; Takeda, Y.; Matsui, H. The N-terminal region of the starch-branching enzyme from Phaseolus vulgaris L. is essential for optimal catalysis and structural stability (2007), Phytochemistry, 68, 1367-1375.
[Dumez 2006] Dumez, S.; Wattebled, F.; Dauvillee, D.; Delvalle, D.; Planchot, V.; Ball, S.G.; DHulst, C. Mutants of Arabidopsis lacking starch branching enzyme II substitute plastidial starch synthesis by cytoplasmic maltose accumulation (2006), Plant Cell, 18, 2694-2709.
[Garg 2007] Garg, S.K.; Alam, M.S.; Kishan, K.V.; Agrawal, P. Expression and characterization of alpha-(1,4)-glucan branching enzyme Rv1326c of Mycobacterium tuberculosis H37Rv (2007), Protein Expr. Purif., 51, 198-208.
[Lee 2008a] Lee, C.K.; Le, Q.T.; Kim, Y.H.; Shim, J.H.; Lee, S.J.; Park, J.H.; Lee, K.P.; Song, S.H.; Auh, J.H.; Lee, S.J.; Park, K.H. Enzymatic synthesis and properties of highly branched rice starch amylose and amylopectin cluster (2008), J. Agric. Food Chem., 56, 126-131.
[Palomo 2009] Palomo, M.; Kralj, S.; van der Maarel, M.J.; Dijkhuizen, L. The unique branching patterns of Deinococcus glycogen branching enzymes are determined by their N-terminal domains (2009), Appl. Environ. Microbiol., 75, 1355-1362.
[Takata 2010] Takata, H.; Akiyama, T.; Kajiura, H.; Kakutani, R.; Furuyashiki, T.; Tomioka, E.; Kojima, I.; Kuriki, T. Application of branching enzyme in starch processing (2010), Biocatal. Biotransform., 28, 60-63.
[Akasaka 2009] Akasaka, T.; Vu, N.T.; Chaen, K.; Nishi, A.; Satoh, H.; Ida, H.; Omori, T.; Kimura, M. The action of rice branching enzyme I (BEI) on starches (2009), Biosci. Biotechnol. Biochem., 73, 2516-2518.
[Le 2009] Le, Q.; Lee, C.; Kim, Y.; Lee, S.; Zhang, R.; Withers, S.; Kim, Y.; Auh, J.; Park, K. Amylolytically-resistant tapioca starch modified by combined treatment of branching enzyme and maltogenic amylase (2009), Carbohydr. Polym., 75, 9-14.
[Choi 2009a] Choi, S.S.; Danielewska-Nikiel, B.; Kojima, I.; Takata, H. Safety evaluation of 1,4-alpha-glucan branching enzymes from Bacillus stearothermophilus and Aquifex aeolicus expressed in Bacillus subtilis (2009), Food Chem. Toxicol., 47, 2044-2051.
[Kim 2008] Kim, E.; Ryu, S.; Bae, H.; Huong, N.; Lee, S. Biochemical characterisation of a glycogen branching enzyme from Streptococcus mutans: Enzymatic modification of starch (2008), Food Chem., 110, 979-984.
[Ko 2008] Ko, Y.; Chang, J.; Lai, C.; Chen, M.; Chang, J. Identification of a starch-branching enzyme and coexisting starch biosynthetic enzymes from partially purified mung bean (Vigna radiata L.) fractions (2008), J. Food Biochem., 32, 122-141.
[Lee 2008b] Lee, B.H.; Yoo, Y.H.; Ryu, J.H.; Kim, T.J.; Yoo, S.H. Heterologous expression and characterization of glycogen branching enzyme from Synechocystis sp. PCC6803 (2008), J. Microbiol. Biotechnol., 18, 1386-1392.
[Yoon 2008] Yoon, S.A.; Ryu, S.I.; Lee, S.B.; Moon, T.W. Purification and characterization of branching specificity of a novel extracellular amylolytic enzyme from marine hyperthermophilic Rhodothermus marinus (2008), J. Microbiol. Biotechnol., 18, 457-464.
[Van Der Vlist 2008] Van Der Vlist, J.; Reixach, M.; Van Der Maarel, M.; Dijkhuizen, L.; Schouten, A.; Loos, K. Synthesis of branched polyglucans by the tandem action of potato phosphorylase and deinococcus geothermalis glycogen branching enzyme (2008), Macromol. Rapid Commun., 29, 1293-1297.
[Xu 2008] Xu, Y.; Yang, M.; Sun, J.; Qian, J.; Zhang, D.; Sun, Y.; Ma, L.; Zhu, C. Glycogen branching enzyme: a novel deltamethrin resistance-associated gene from Culex pipiens pallens (2008), Parasitol. Res., 103, 449-458.
[Sawada 2009] Sawada, T.; Francisco, P.B.; Aihara, S.; Utsumi, Y.; Yoshida, M.; Oyama, Y.; Tsuzuki, M.; Satoh, H.; Nakamura, Y. Chlorella starch branching enzyme II (BEII) can complement the function of BEIIb in rice endosperm (2009), Plant Cell Physiol., 50, 1062-1074.
[Mutisya 2009] Mutisya, J.; Sun, C.; Jansson, C. Circadian oscillation of starch branching enzyme gene expression in the sorghum endosperm (2009), Plant Signal. Behav., 4, 871-872.
[Choi 2009b] Choi, S.S.; Danielewska-Nikiel, B.; Ohdan, K.; Kojima, I.; Takata, H.; Kuriki, T. Safety evaluation of highly-branched cyclic dextrin and a 1,4-alpha-glucan branching enzyme from Bacillus stearothermophilus (2009), Regul. Toxicol. Pharmacol., 55, 281-290.
[Dai 2010] Dai, Z. Activities of enzymes involved in starch synthesis in wheat grains differing in starch content (2010), Russ. J. Plant Physiol., 57, 74-78.
[Liu 2012] Liu, F.; Romanova, N.; Lee, E.A.; Ahmed, R.; Evans, M.; Gilbert, E.P.; Morell, M.K.; Emes, M.J.; Tetlow, I.J. Glucan affinity of starch synthase IIa determines binding of starch synthase I and starch branching enzyme IIb to starch granules (2012), Biochem. J., 448, 373-387.
[Roussel 2012] Roussel, X.; Lancelon-Pin, C.; Vikso-Nielsen, A.; Rolland-Sabate, A.; Grimaud, F.; Potocki-Veronese, G.; Buleon, A.; Putaux, J.L.; DHulst, C. Characterization of substrate and product specificity of the purified recombinant glycogen branching enzyme of Rhodothermus obamensis (2012), Biochim. Biophys. Acta, 1830, 2167-2177.
[Mukerjea 2010] Mukerjea, R.; Falconer, D.J.; Yoon, S.H.; Robyt, J.F. Large-scale isolation, fractionation, and purification of soluble starch-synthesizing enzymes: starch synthase and branching enzyme from potato tubers (2010), Carbohydr. Res., 345, 1555-1563.
[Pal 2010] Pal, K.; Kumar, S.; Sharma, S.; Garg, S.K.; Alam, M.S.; Xu, H.E.; Agrawal, P.; Swaminathan, K. Crystal structure of full-length Mycobacterium tuberculosis H37Rv glycogen branching enzyme: insights of N-terminal beta-sandwich in substrate specificity and enzymatic activity (2010), J. Biol. Chem., 285, 20897-20903.
[Nakamura 2010] Nakamura, Y.; Utsumi, Y.; Sawada, T.; Aihara, S.; Utsumi, C.; Yoshida, M.; Kitamura, S. Characterization of the reactions of starch branching enzymes from rice endosperm (2010), Plant Cell Physiol., 51, 776-794.
[Nakamura 2012] Nakamura, Y.; Ono, M.; Utsumi, C.; Steup, M. Functional interaction between plastidial starch phosphorylase and starch branching enzymes from rice during the synthesis of branched maltodextrins (2012), Plant Cell Physiol., 53, 869-878.
[Sawada 2014] Sawada, T.; Nakamura, Y.; Ohdan, T.; Saitoh, A.; Francisco, P.B.; Suzuki, E.; Fujita, N.; Shimonaga, T.; Fujiwara, S.; Tsuzuki, M.; Colleoni, C.; Ball, S. Diversity of reaction characteristics of glucan branching enzymes and the fine structure of alpha-glucan from various sources (2014), Arch. Biochem. Biophys., 562, 9-21.
[Jensen 2013] Jensen, S.; Larsen, F.; Bandsholm, O.; Blennow, A. Stabilization of semi-solid-state starch by branching enzyme-assisted chain-transfer catalysis at extreme substrate concentration (2013), Biochem. Eng. J., 72, 1-10.
[Feng 2015] Feng, L.; Fawaz, R.; Hovde, S.; Gilbert, L.; Chiou, J.; Geiger, J.H. Crystal structures of Escherichia coli branching enzyme in complex with linear oligosaccharides (2015), Biochemistry, 54, 6207-6218.
[Suzuki 2015] Suzuki, R.; Koide, K.; Hayashi, M.; Suzuki, T.; Sawada, T.; Ohdan, T.; Takahashi, H.; Nakamura, Y.; Fujita, N.; Suzuki, E. Functional characterization of three (GH13) branching enzymes involved in cyanobacterial starch biosynthesis from Cyanobacterium sp. NBRC 102756 (2015), Biochim. Biophys. Acta, 1854, 476-484.
[Brummell 2015] Brummell, D.A.; Watson, L.M.; Zhou, J.; McKenzie, M.J.; Hallett, I.C.; Simmons, L.; Carpenter, M.; Timmerman-Vaughan, G.M. Overexpression of STARCH BRANCHING ENZYME II increases short-chain branching of amylopectin and alters the physicochemical properties of starch from potato tuber (2015), BMC Biotechnol., 15, 28.
[Mukerjea 2013] Mukerjea, R.; Gray, A.N.; Robyt, J.F. Significant increases in potato starch-synthase and starch-branching-enzyme activities by dilution with buffer containing dithiothreitol and polyvinyl alcohol 50 K (2013), Carbohydr. Res., 367, 25-28.
[Jo 2015] Jo, H.J.; Park, S.; Jeong, H.G.; Kim, J.W.; Park, J.T. Vibrio vulnificus glycogen branching enzyme preferentially transfers very short chains: N1 domain determines the chain length transferred (2015), FEBS Lett., 589, 1089-1094.
[Wu 2014] Wu, S.; Liu, Y.; Yan, Q.; Jiang, Z. Gene cloning, functional expression and characterisation of a novel glycogen branching enzyme from Rhizomucor miehei and its application in wheat breadmaking (2014), Food Chem., 159, 85-94.
[Dkhar 2015] Dkhar, H.K.; Gopalsamy, A.; Loharch, S.; Kaur, A.; Bhutani, I.; Saminathan, K.; Bhagyaraj, E.; Chandra, V.; Swaminathan, K.; Agrawal, P.; Parkesh, R.; Gupta, P. Discovery of Mycobacterium tuberculosis alpha-1,4-glucan branching enzyme (GlgB) inhibitors by structure- and ligand-based virtual screening (2015), J. Biol. Chem., 290, 76-89.
[Boyer 2016] Boyer, L.; Roussel, X.; Courseaux, A.; Ndjindji, O.; Lancelon-Pin, C.; Putaux, J.; Tetlow, I.; Emes, M.; Pontoire, B.; D Hulst, C.; Wattebled, F. Expression of Escherichia coli glycogen branching enzyme in an Arabidopsis mutant devoid of endogenous starch branching enzymes induces the synthesis of starch-like polyglucans (2016), Plant Cell Environ., 39, 1432-1447.
[Brust 2014] Brust, H.; Lehmann, T.; DHulst, C.; Fettke, J. Analysis of the functional interaction of Arabidopsis starch synthase and branching enzyme isoforms reveals that the cooperative action of SSI and BEs results in glucans with polymodal chain length distribution similar to amylopectin (2014), PLoS ONE, 9, e102364.
[Wang 2015] Wang, X.; Ma, J.; Wang, C.; Zhang, L.; Wang, J.; Liu, Y.; Qi, P.; Wei, Y.; Zheng, Y.; Jiang, Q. Characterization of starch branching enzyme I (SBE I) gene in two Triticum monococcum accessions with different starch content (2015), Starch Staerke, 67, 663-672.
[Fan 2016] Fan, Q.; Xie, Z.; Zhan, J.; Chen, H.; Tian, Y. A glycogen branching enzyme from Thermomonospora curvata: characterization and its action on maize starch (2016), Starch Staerke, 68, 355-364.
[Na 2017] Na, S.; Park, M.; Jo, I.; Cha, J.; Ha, N. Structural basis for the transglycosylase activity of a GH57-type glycogen branching enzyme from Pyrococcus horikoshii (2017), Biochem. Biophys. Res. Commun., 484, 850-856 .
[Ban 2020a] Ban, X.; Li, C.; Zhang, Y.; Gu, Z.; Cheng, L.; Hong, Y.; Li, Z. Importance of C-terminal extension in thermophilic 1,4-alpha-glucan branching enzyme from Geobacillus thermoglucosidans STB02 (2020), Appl. Biochem. Biotechnol., 190, 1010-1022 .
[Li 2016] Li, W.; Li, C.; Gu, Z.; Qiu, Y.; Cheng, L.; Hong, Y.; Li, Z. Retrogradation behavior of corn starch treated with 1,4-alpha-glucan branching enzyme (2016), Food Chem., 203, 308-313 .
[Ban 2020b] Ban, X.; Wu, J.; Kaustubh, B.; Lahiri, P.; Dhoble, A.S.; Gu, Z.; Li, C.; Cheng, L.; Hong, Y.; Tong, Y.; Li, Z. Additional salt bridges improve the thermostability of 1,4-alpha-glucan branching enzyme (2020), Food Chem., 316, 126348 .
[Xu 2016] Xu, Q.; Cao, Y.; Ma, X.; Liu, L.; Wu, H.; Song, T.; Xu, H.; Qiao, D.; Cao, Y. Purification and characterization of a novel glycogen branching enzyme from Paenibacillus sp. SSG-1 and its application in wheat bread making (2016), Food Sci. Technol. Res., 22, 655-664 .
[Park 2019] Park, I.; Park, M.; Yoon, N.; Cha, J. Comparison of the structural properties and nutritional fraction of corn starch treated with thermophilic GH13 and GH57 alpha-glucan branching enzymes (2019), Foods, 8, 452 .
[Wang 2018] Wang, L.; Liu, Q.; Hu, J.; Asenso, J.; Wise, M.J.; Wu, X.; Ma, C.; Chen, X.; Yang, J.; Tang, D. Structure and evolution of glycogen branching enzyme N-termini from bacteria (2018), Front. Microbiol., 9, 3354 .
[Ban 2017] Ban, X.; Dhoble, A.S.; Li, C.; Zhang, Y.; Gu, Z.; Cheng, L.; Hong, Y.; Li, Z. Potassium and sodium ions enhance the activity and thermostability of 1,4-alpha-glucan branching enzyme from Geobacillus thermoglucosidasius in the presence of glycerol (2017), Int. J. Biol. Macromol., 102, 712-717 .
[Ban 2018] Ban, X.; Liu, Y.; Zhang, Y.; Gu, Z.; Li, C.; Cheng, L.; Hong, Y.; Dhoble, A.S.; Li, Z. Thermostabilization of a thermophilic 1,4-alpha-glucan branching enzyme through C-terminal truncation (2018), Int. J. Biol. Macromol., 107, 1510-1518 .
[Xin 2019] Xin, C.; Ban, X.; Gu, Z.; Li, C.; Cheng, L.; Hong, Y.; Li, Z. Non-classical secretion of 1,4-alpha-glucan branching enzymes without signal peptides in Escherichia coli (2019), Int. J. Biol. Macromol., 132, 759-765 .
[Li 2019] Li, L.; Su, L.; Hu, F.; Chen, S.; Wu, J. Recombinant expression and characterization of the glycogen branching enzyme from Vibrio vulnificus and its application in starch modification (2019), Int. J. Biol. Macromol., 155, 987-994 .
[Liu 2017a] Liu, Y.; Li, C.; Gu, Z.; Xin, C.; Cheng, L.; Hong, Y.; Li, Z. Alanine 310 is important for the activity of 1,4-alpha-glucan branching enzyme from Geobacillus thermoglucosidans STB02 (2017), Int. J. Biol. Macromol., 97, 156-163 .
[Liu 2017b] Liu, Y.; Ban, X.; Li, C.; Gu, Z.; Cheng, L.; Hong, Y.; Li, Z. Met349 mutations enhance the activity of 1,4-alpha-glucan branching enzyme from Geobacillus thermoglucosidans STB02 (2017), J. Agric. Food Chem., 65, 5674-5680 .
[Huynh 2019] Huynh, N.; Ou, Q.; Cox, P.; Lill, R.; King-Jones, K. Glycogen branching enzyme controls cellular iron homeostasis via iron regulatory protein 1 and mitoNEET (2019), Nat. Commun., 10, 5463 .
[Mohtar 2016] Mohtar, N.S.; Abdul Rahman, M.B.; Raja Abd Rahman, R.N.; Leow, T.C.; Salleh, A.B.; Mat Isa, M.N. Expression and characterization of thermostable glycogen branching enzyme from Geobacillus mahadia Geo-05 (2016), PeerJ, 4, e2714 .
[Wang 2019] Wang, Z.; Xin, C.; Li, C.; Gu, Z.; Cheng, L.; Hong, Y.; Ban, X.; Li, Z. Expression and characterization of an extremely thermophilic 1,4-alpha-glucan branching enzyme from Rhodothermus obamensis STB05 (2019), Protein Expr. Purif., 164, 105478 .
[Rashid 2016] Rashid, A.M.; Batey, S.F.; Syson, K.; Koliwer-Brandl, H.; Miah, F.; Barclay, J.E.; Findlay, K.C.; Nartowski, K.P.; Khimyak, Y.Z.; Kalscheuer, R.; Bornemann, S. Assembly of alpha-glucan by GlgE and GlgB in Mycobacteria and Streptomycetes (2016), Biochemistry, 55, 3270-3284 .